Organism: Eremothecium gossypii (strain ATCC 10895 / CBS 109.51 / FGSC 9923 / NRRL Y-1056) (Yeast) (Ashbya gossypii)

Sub-pathway: L-methionine from S-methyl-5-thio-alpha-D-ribose 1-phosphate
Step 1 of 6: Methylthioribose-1-phosphate isomerase, gene MRI1 (AAR098W), UniProt Q75EI1, EC 5.3.1.23
  5-(methylsulfanyl)-alpha-D-ribose 1-phosphate = 5-(methylsulfanyl)-D-ribulose 1-phosphate [RHEA:19989]
  Location: Cytoplasm. Nucleus
  Function: Catalyzes the interconversion of methylthioribose-1-phosphate (MTR-1-P) into methylthioribulose-1-phosphate (MTRu-1-P).
  Evidence for the pathway: by sequence model
Step 2 of 6: Methylthioribulose-1-phosphate dehydratase, gene MDE1 (ACL126W), UniProt Q75CP5, EC 4.2.1.109
  5-(methylsulfanyl)-D-ribulose 1-phosphate = 5-methylsulfanyl-2,3-dioxopentyl phosphate + H2O [RHEA:15549]
  Cofactors: Zn(2+)
  Location: Cytoplasm
  Function: Catalyzes the dehydration of methylthioribulose-1-phosphate (MTRu-1-P) into 2,3-diketo-5-methylthiopentyl-1-phosphate (DK-MTP-1-P).
  Evidence for the pathway: by sequence model
Step 3 of 6: Enolase-phosphatase E1, gene UTR4 (AFR359C), UniProt Q753F5, EC 3.1.3.77
  5-methylsulfanyl-2,3-dioxopentyl phosphate + H2O = 1,2-dihydroxy-5-(methylsulfanyl)pent-1-en-3-one + phosphate [RHEA:21700]
  Cofactors: Mg(2+)
  Location: Cytoplasm. Nucleus
  Evidence for the pathway: by sequence model
Step 4 of 6: Enolase-phosphatase E1, gene UTR4 (AFR359C), UniProt Q753F5, EC 3.1.3.77
  5-methylsulfanyl-2,3-dioxopentyl phosphate + H2O = 1,2-dihydroxy-5-(methylsulfanyl)pent-1-en-3-one + phosphate [RHEA:21700]
  Cofactors: Mg(2+)
  Location: Cytoplasm. Nucleus
  Evidence for the pathway: by sequence model

Pathway: L-methionine biosynthesis via salvage pathway (amino-acid biosynthesis) in Eremothecium gossypii (strain ATCC 10895 / CBS 109.51 / FGSC 9923 / NRRL Y-1056) (Yeast) (Ashbya gossypii).
